TNFRSF6B (tumor necrosis factor receptor superfamily, member 6b, decoy)
Signalling relations curated in SPIKE. Organism: Homo sapiens.

- Interacts with: TNFSF14 (IP) [PMID 10318773, 16189514]